Possible Homo sapiens genes, matched automatically to the figure's text: FOXP1, HIF1A-AS2, ANGPTL4

Caption: Schematic of the regulatory pathway.
Paper: A novel regulated network mediated by downregulation HIF1A-AS2 lncRNA impairs placental angiogenesis by promoting ANGPTL4 expression in preeclampsia. Lijun Shu, et al. Front Cell Dev Biol. 2022;10:837000. PMC9396278, F7
Pathway figure: Novel regulated network mediated by downregulation HIF1A-AS2 lncRNA impairs placental angiogenesis by promoting ANGPTL4 expression in preeclampsia
